2-(cystein-S-yl)-2-(1H-indol-3-yl)-acetonitrile,[reduced NADPH---hemoprotein reductase]:oxygen oxidoreductase (camalexin-forming)
KEGG reaction R11813

Equation:
2-(L-Cystein-S-yl)-2-(1H-indol-3-yl)acetonitrile + 2 [Reduced NADPH---hemoprotein reductase] + 2 Oxygen <=> Camalexin + Hydrogen cyanide + CO2 + 2 [Oxidized NADPH---hemoprotein reductase] + 4 H2O

Compounds:
H2O (C00001, H2O)
Oxygen (C00007, O2)
CO2 (C00011, CO2)
Hydrogen cyanide (C01326, CHN)
[Reduced NADPH---hemoprotein reductase] (C03024)
[Oxidized NADPH---hemoprotein reductase] (C03161)
2-(L-Cystein-S-yl)-2-(1H-indol-3-yl)acetonitrile (C21719, C13H13N3O2S)
Camalexin (C21721, C11H8N2S)

Enzymes:
camalexin synthase (EC 1.14.19.52)

Comment:
two-step reaction (see R11814+R11815)

Cross-references:
RHEA: 52779
